GNG5 (guanine nucleotide binding protein (G protein), gamma 5)
Signalling relations curated in SPIKE. Organism: Homo sapiens.

- Member of: G-gamma proteins (family)